Rosiglitazone (part 7 of 7)
Mus musculus, Comparative Toxicogenomics Database, MeSH D000077154

- T 0070907 inhibits the reaction [Rosiglitazone results in increased lipid biosynthetic process], in Bone Marrow, Mesenchymal Stem Cells (PMID 29787037)
- Rosiglitazone inhibits the reaction [[Acrolein affects lipid catabolic process] which results in increased abundance of Malondialdehyde], in Insulin-Secreting Cells, Cell Line (PMID 34813903)
- Rosiglitazone results in increased lipid catabolic process, in 3T3-L1 Cells, Adipocytes, Lipid Droplets (PMID 32522588)
- dibutyldichlorotin inhibits the reaction [Rosiglitazone results in increased lipid droplet formation], in 3T3-L1 Cells (PMID 37142754)
- Rosiglitazone inhibits the reaction [[Dexamethasone co-treated with 1-Methyl-3-isobutylxanthine co-treated with INS protein] results in increased lipid droplet formation], in 3T3-L1 Cells (PMID 26164185)
- Rosiglitazone promotes the reaction [[1-Methyl-3-isobutylxanthine co-treated with Dexamethasone co-treated with INS protein] results in increased lipid droplet formation], in 3T3-L1 Cells (PMID 30920877)
- Rosiglitazone promotes the reaction [[Dexamethasone co-treated with INS1 protein co-treated with 1-Methyl-3-isobutylxanthine] results in increased lipid droplet formation], in 3T3-L1 Cells, Fibroblasts (PMID 29094436)
- Rosiglitazone promotes the reaction [[INS protein co-treated with Dexamethasone co-treated with 1-Methyl-3-isobutylxanthine] results in increased lipid droplet formation], in 3T3-L1 Cells (PMID 28595985)
- Rosiglitazone results in increased lipid droplet formation, in 3T3-L1 Cells (PMID 37142754, 39004236, 39955080)
- Rosiglitazone results in increased lipid droplet formation, in 3T3-L1 Cells, Adipocytes (PMID 30445784)
- triphenyltin chloride inhibits the reaction [Rosiglitazone results in increased lipid droplet formation], in 3T3-L1 Cells (PMID 37142754)
- Rosiglitazone results in increased lipid droplet organization, in 3T3-L1 Cells (PMID 28329833)
- Rosiglitazone results in increased lipid import into cell, in 3T3-L1 Cells (PMID 37927243)
- Rosiglitazone affects lipid metabolic process, in 3T3-L1 Cells, Adipocytes (PMID 31820560)
- [Rosiglitazone affects lipid metabolic process] which results in increased abundance of Lipids, in 3T3-L1 Cells, Adipocytes (PMID 31820560)
- Rosiglitazone inhibits the reaction [Acetaminophen results in increased lipid oxidation], in Liver (PMID 27866976)
- Rosiglitazone inhibits the reaction [[Acetaminophen results in increased lipid oxidation] which results in increased abundance of Malondialdehyde], in Liver (PMID 27866976)
- Rosiglitazone inhibits the reaction [[Cisplatin results in increased lipid oxidation] which results in increased abundance of 4-hydroxy-2-nonenal], in Ovary (PMID 38056807)
- NFE2L2 protein affects the reaction [Rosiglitazone results in decreased macrophage migration], in Groin, Adipose Tissue, White (PMID 33137425)
- NFE2L2 protein affects the reaction [Rosiglitazone results in decreased macrophage migration], in Gonads, Adipose Tissue, White (PMID 33137425)
- Rosiglitazone results in decreased macrophage migration, in Groin, Adipose Tissue, White (PMID 33137425)
- Rosiglitazone results in decreased macrophage migration, in Gonads, Adipose Tissue, White (PMID 33137425)
- Rosiglitazone inhibits the reaction [[Cisplatin results in increased membrane lipid catabolic process] which results in increased abundance of Malondialdehyde], in Ovary (PMID 38056807)
- [Rosiglitazone co-treated with 1-Methyl-3-isobutylxanthine co-treated with Dexamethasone co-treated with INS1 protein] results in increased mitochondrial DNA replication, in Cells, Cultured, Mitochondria (PMID 32417366)
- Rosiglitazone results in decreased mitochondrial electron transport, cytochrome c to oxygen, in Heart, Mitochondria (PMID 24449420)
- Rosiglitazone results in decreased mitochondrial electron transport, NADH to ubiquinone, in Heart, Mitochondria (PMID 24449420)
- [Rosiglitazone affects mitochondrial electron transport, ubiquinol to cytochrome c] which results in increased abundance of Superoxides, in Heart, Mitochondria (PMID 24449420)
- [Rosiglitazone affects mitochondrial electron transport, ubiquinol to cytochrome c] which results in increased superoxide anion generation, in Heart, Mitochondria (PMID 24449420)
- [Rosiglitazone co-treated with Dexamethasone co-treated with 1-Methyl-3-isobutylxanthine co-treated with INS1 protein] results in increased mitochondrion organization, in 3T3-L1 Cells, Mitochondria (PMID 34323617)
- [[Rosiglitazone co-treated with Dexamethasone co-treated with 1-Methyl-3-isobutylxanthine co-treated with INS1 protein] results in increased mitochondrion organization] which results in increased expression of SDHA protein, in 3T3-L1 Cells, Mitochondria (PMID 34323617)
- Rosiglitazone results in increased mitochondrion organization, in Neurons, Cell Line, Tumor (PMID 28853159)
- liensinine inhibits the reaction [Rosiglitazone deficiency affects mitophagy], in 3T3-L1 Cells, Adipocytes, White, Adipocytes, Beige (PMID 31323747)
- Rosiglitazone deficiency affects mitophagy, in 3T3-L1 Cells, Adipocytes, White, Adipocytes, Beige (PMID 31323747)
- Rosiglitazone results in increased negative regulation of response to drug, in Lung (PMID 29408570)
- [Rosiglitazone results in increased negative regulation of response to drug] which results in decreased susceptibility to Bleomycin, in Lung (PMID 29408570)
- Rosiglitazone affects phosphocreatine metabolic process, in Heart (PMID 24449420)
- Rosiglitazone inhibits the reaction [[Ozone affects phospholipid metabolic process] which results in increased abundance of Ceramides], in Lung (PMID 37202362)
- Rosiglitazone inhibits the reaction [[Ozone affects phospholipid metabolic process] which results in increased abundance of Phosphatidylcholines], in Lung (PMID 37202362)
- Rosiglitazone inhibits the reaction [[Ozone affects phospholipid metabolic process] which results in increased abundance of phosphorylethanolamine], in Lung (PMID 37202362)
- Rosiglitazone inhibits the reaction [[Ozone affects phospholipid metabolic process] which results in increased abundance of Sphingomyelins], in Lung (PMID 37202362)
- Rosiglitazone inhibits the reaction [[Ozone affects phospholipid metabolic process] which results in increased abundance of Triglycerides], in Lung (PMID 37202362)
- Rosiglitazone results in increased positive regulation of adiponectin secretion, in 3T3-L1 Cells (PMID 39004236)
- Rosiglitazone inhibits the reaction [Cisplatin results in increased positive regulation of apoptotic process], in Ovary (PMID 38056807)
- Rosiglitazone results in increased positive regulation of apoptotic process, in Myocytes, Cardiac (PMID 26670611)
- Rosiglitazone inhibits the reaction [Acetaminophen results in increased positive regulation of cell death], in Liver (PMID 27866976)
- Rosiglitazone inhibits the reaction [[Dietary Fats co-treated with Dietary Sugars] results in increased positive regulation of cell size], in Subcutaneous Fat, Adipose Tissue, White (PMID 28611668)
- Rosiglitazone promotes the reaction [[Dietary Fats co-treated with Dietary Sugars] results in increased positive regulation of cell size], in Adipose Tissue, Brown (PMID 28611668)
- Rosiglitazone inhibits the reaction [Bleomycin results in increased positive regulation of collagen biosynthetic process], in Skin (PMID 30033591)
- Rosiglitazone inhibits the reaction [TGFB1 protein results in increased positive regulation of collagen biosynthetic process], in NIH 3T3 Cells (PMID 30033591)
- Rosiglitazone inhibits the reaction [Alloxan results in increased positive regulation of cytokine production involved in inflammatory response], in Serum, Liver (PMID 25887267)
- Rosiglitazone inhibits the reaction [Bleomycin results in increased positive regulation of ERK1 and ERK2 cascade], in Skin (PMID 30033591)
- 2-chloro-5-nitrobenzanilide inhibits the reaction [[Rosiglitazone co-treated with 1-Methyl-3-isobutylxanthine co-treated with INS protein] results in increased positive regulation of fat cell differentiation], in 3T3-L1 Cells (PMID 27273607)
- 2-chloro-5-nitrobenzanilide inhibits the reaction [Rosiglitazone results in increased positive regulation of fat cell differentiation], in 3T3-L1 Cells (PMID 31546122)
- [Dexamethasone co-treated with 1-Methyl-3-isobutylxanthine co-treated with INS protein co-treated with Indomethacin co-treated with Rosiglitazone co-treated with Triiodothyronine] results in increased positive regulation of fat cell differentiation, in 3T3-L1 Cells (PMID 27605626)
- [INS protein co-treated with Dexamethasone co-treated with 1-Methyl-3-isobutylxanthine co-treated with Rosiglitazone] results in increased positive regulation of fat cell differentiation, in 3T3-L1 Cells (PMID 28163246)
- KCNMA1 gene mutant form promotes the reaction [[Dexamethasone co-treated with 1-Methyl-3-isobutylxanthine co-treated with INS protein co-treated with Indomethacin co-treated with Rosiglitazone co-treated with Triiodothyronine] results in increased positive regulation of fat cell differentiation], in 3T3-L1 Cells (PMID 27605626)
- [Rosiglitazone co-treated with 1-Methyl-3-isobutylxanthine co-treated with INS protein] results in increased positive regulation of fat cell differentiation, in 3T3-L1 Cells (PMID 27273607)
- Rosiglitazone inhibits the reaction [Diosgenin inhibits the reaction [[Dexamethasone co-treated with 1-Methyl-3-isobutylxanthine co-treated with INS protein] results in increased positive regulation of fat cell differentiation]], in 3T3-L1 Cells (PMID 26408789)
- Rosiglitazone promotes the reaction [[Dexamethasone co-treated with INS protein co-treated with 1-Methyl-3-isobutylxanthine] results in increased positive regulation of fat cell differentiation], in 3T3-L1 Cells (PMID 15273253)
- Rosiglitazone promotes the reaction [[INS protein co-treated with Dexamethasone co-treated with 1-Methyl-3-isobutylxanthine] results in increased positive regulation of fat cell differentiation], in 3T3-L1 Cells (PMID 28595985)
- Rosiglitazone results in increased positive regulation of fat cell differentiation, in Bone Marrow, Mesenchymal Stem Cells, Cells, Cultured (PMID 25777084)
- Rosiglitazone results in increased positive regulation of fat cell differentiation, in 3T3-L1 Cells (PMID 26135921, 31546122, 39004236)
- Rosiglitazone results in increased positive regulation of fat cell differentiation, in Mesenchymal Stem Cells, Cells, Cultured (PMID 25932594)
- Rosiglitazone results in increased positive regulation of fat cell differentiation, in Bone Marrow, Mesenchymal Stem Cells (PMID 26865663)
- triphenyl phosphate promotes the reaction [[INS protein co-treated with Dexamethasone co-treated with 1-Methyl-3-isobutylxanthine co-treated with Rosiglitazone] results in increased positive regulation of fat cell differentiation], in 3T3-L1 Cells (PMID 28163246)
- Tungsten promotes the reaction [Rosiglitazone results in increased positive regulation of fat cell differentiation], in Bone Marrow, Mesenchymal Stem Cells (PMID 26865663)
- Rosiglitazone inhibits the reaction [Acetaminophen results in decreased positive regulation of glutathione peroxidase activity], in Liver (PMID 27866976)
- [Dexamethasone co-treated with 1-Methyl-3-isobutylxanthine co-treated with INS protein co-treated with Indomethacin co-treated with Rosiglitazone co-treated with Triiodothyronine] results in increased positive regulation of large conductance calcium-activated potassium channel activity, in Adipose Tissue, White, Cells, Cultured (PMID 27605626)
- [Dexamethasone co-treated with 1-Methyl-3-isobutylxanthine co-treated with INS protein co-treated with Indomethacin co-treated with Rosiglitazone co-treated with Triiodothyronine] results in increased positive regulation of large conductance calcium-activated potassium channel activity, in 3T3-L1 Cells (PMID 27605626)
- [[Dexamethasone co-treated with 1-Methyl-3-isobutylxanthine co-treated with INS protein co-treated with Indomethacin co-treated with Rosiglitazone co-treated with Triiodothyronine] results in increased positive regulation of large conductance calcium-activated potassium channel activity] which results in increased export of Potassium, in Adipose Tissue, White, Cells, Cultured (PMID 27605626)
- [[Dexamethasone co-treated with 1-Methyl-3-isobutylxanthine co-treated with INS protein co-treated with Indomethacin co-treated with Rosiglitazone co-treated with Triiodothyronine] results in increased positive regulation of large conductance calcium-activated potassium channel activity] which results in increased export of Potassium, in 3T3-L1 Cells (PMID 27605626)
- [Dexamethasone co-treated with 1-Methyl-3-isobutylxanthine co-treated with INS protein co-treated with Indomethacin co-treated with Rosiglitazone co-treated with Triiodothyronine] results in increased positive regulation of lipid storage, in Adipose Tissue, White, Cells, Cultured (PMID 27605626)
- [Dexamethasone co-treated with 1-Methyl-3-isobutylxanthine co-treated with INS protein co-treated with Indomethacin co-treated with Rosiglitazone co-treated with Triiodothyronine] results in increased positive regulation of lipid storage, in 3T3-L1 Cells (PMID 27605626)
- KCNMA1 gene mutant form promotes the reaction [[Dexamethasone co-treated with 1-Methyl-3-isobutylxanthine co-treated with INS protein co-treated with Indomethacin co-treated with Rosiglitazone co-treated with Triiodothyronine] results in increased positive regulation of lipid storage], in Adipose Tissue, White, Cells, Cultured (PMID 27605626)
- KCNMA1 gene mutant form promotes the reaction [[Dexamethasone co-treated with 1-Methyl-3-isobutylxanthine co-treated with INS protein co-treated with Indomethacin co-treated with Rosiglitazone co-treated with Triiodothyronine] results in increased positive regulation of lipid storage], in 3T3-L1 Cells (PMID 27605626)
- [Rosiglitazone co-treated with 1-Methyl-3-isobutylxanthine co-treated with INS protein] results in increased positive regulation of lipid storage, in 3T3-L1 Cells (PMID 27273607)
- Rosiglitazone promotes the reaction [[Dexamethasone co-treated with INS protein co-treated with 1-Methyl-3-isobutylxanthine] results in increased positive regulation of lipid storage], in 3T3-L1 Cells (PMID 15273253)
- Rosiglitazone promotes the reaction [[INS protein co-treated with Dexamethasone co-treated with 1-Methyl-3-isobutylxanthine] results in increased positive regulation of lipid storage], in 3T3-L1 Cells (PMID 30611848)
- Rosiglitazone results in increased positive regulation of lipid storage, in Bone Marrow, Mesenchymal Stem Cells, Cells, Cultured (PMID 25777084)
- Rosiglitazone results in increased positive regulation of lipid storage, in Heart (PMID 26670611)
- Rosiglitazone results in increased positive regulation of lipid storage, in 3T3-L1 Cells (PMID 29410257)
- Rosiglitazone inhibits the reaction [Bleomycin results in increased positive regulation of macrophage activation], in Skin, Macrophages (PMID 30033591)
- [Rosiglitazone affects the susceptibility to [INS protein co-treated with 1-Methyl-3-isobutylxanthine co-treated with Dexamethasone]] which results in increased positive regulation of mitochondrial DNA replication, in Mesenchymal Stem Cells, Cell Line, Tumor, Mitochondria (PMID 29288687)
- Rosiglitazone inhibits the reaction [Bleomycin results in increased positive regulation of myofibroblast differentiation], in Skin (PMID 30033591)
- Rosiglitazone inhibits the reaction [[Bleomycin results in increased positive regulation of myofibroblast differentiation] which results in increased expression of ACTA2 protein], in Skin (PMID 30033591)
- Rosiglitazone inhibits the reaction [TGFB1 protein results in increased positive regulation of myofibroblast differentiation], in NIH 3T3 Cells (PMID 30033591)
- Rosiglitazone inhibits the reaction [[TGFB1 protein results in increased positive regulation of myofibroblast differentiation] which results in increased expression of ACTA2 protein], in NIH 3T3 Cells (PMID 30033591)
- Rosiglitazone inhibits the reaction [Acetaminophen results in increased positive regulation of NIK/NF-kappaB signaling], in Liver (PMID 27866976)
- Rosiglitazone inhibits the reaction [[Acetaminophen results in increased positive regulation of NIK/NF-kappaB signaling] which affects the localization of RELA protein], in Liver (PMID 27866976)
- [Rosiglitazone affects the susceptibility to [INS protein co-treated with 1-Methyl-3-isobutylxanthine co-treated with Dexamethasone]] which results in increased positive regulation of organelle assembly, in Mesenchymal Stem Cells, Cell Line, Tumor, Mitochondria (PMID 29288687)
- Rosiglitazone results in decreased positive regulation of ossification, in Bone Marrow, Mesenchymal Stem Cells, Cells, Cultured (PMID 25777084)
- Rosiglitazone results in decreased positive regulation of osteoblast differentiation, in Bone Marrow, Mesenchymal Stem Cells, Cells, Cultured (PMID 25777084)
- disodium (R,R)-5-(2-((2-(3-chlorophenyl)-2-hydroxyethyl)-amino)propyl)-1,3-benzodioxole-2,3-dicarboxylate promotes the reaction [Rosiglitazone results in increased positive regulation of oxidative phosphorylation uncoupler activity], in Adipose Tissue, White (PMID 29910772)
- Norepinephrine promotes the reaction [Rosiglitazone results in increased positive regulation of oxidative phosphorylation uncoupler activity], in Adipose Tissue, White (PMID 29910772)
- Rosiglitazone results in increased positive regulation of oxidative phosphorylation uncoupler activity, in Adipose Tissue, White (PMID 29910772)
- [Rosiglitazone results in increased susceptibility to disodium (R,R)-5-(2-((2-(3-chlorophenyl)-2-hydroxyethyl)-amino)propyl)-1,3-benzodioxole-2,3-dicarboxylate] which results in increased positive regulation of oxidative phosphorylation uncoupler activity, in Adipose Tissue, White (PMID 29910772)
- [Rosiglitazone results in increased susceptibility to Norepinephrine] which results in increased positive regulation of oxidative phosphorylation uncoupler activity, in Adipose Tissue, White (PMID 29910772)
- alisol B inhibits the reaction [Rosiglitazone promotes the reaction [Palmitates results in increased positive regulation of reactive oxygen species biosynthetic process]], in Hepatocytes (PMID 35745142)
- Rosiglitazone promotes the reaction [Palmitates results in increased positive regulation of reactive oxygen species biosynthetic process], in Hepatocytes (PMID 35745142)
- AGN 193109 inhibits the reaction [Indinavir promotes the reaction [Tretinoin inhibits the reaction [[INS protein co-treated with Rosiglitazone] results in increased positive regulation of sequestering of triglyceride]]], in Embryo, Mammalian, Fibroblasts, Cell Line, Tumor (PMID 10704935)
- alisol B inhibits the reaction [Rosiglitazone promotes the reaction [Palmitates results in increased positive regulation of sequestering of triglyceride]], in Hepatocytes (PMID 35745142)
- Indinavir promotes the reaction [Tretinoin inhibits the reaction [[INS protein co-treated with Rosiglitazone] results in increased positive regulation of sequestering of triglyceride]], in Embryo, Mammalian, Fibroblasts, Cell Line, Tumor (PMID 10704935)
- [INS protein co-treated with Rosiglitazone] results in increased positive regulation of sequestering of triglyceride, in Embryo, Mammalian, Fibroblasts, Cell Line, Tumor (PMID 10704935)
- Rosiglitazone inhibits the reaction [[INS protein co-treated with 1-Methyl-3-isobutylxanthine co-treated with Dexamethasone] results in increased positive regulation of sequestering of triglyceride], in Mesenchymal Stem Cells, Cell Line, Tumor (PMID 29288687)
- Rosiglitazone promotes the reaction [Palmitates results in increased positive regulation of sequestering of triglyceride], in Hepatocytes (PMID 35745142)
- Rosiglitazone results in increased positive regulation of sequestering of triglyceride, in 3T3-L1 Cells (PMID 27602593)
- Tretinoin inhibits the reaction [[INS protein co-treated with Rosiglitazone] results in increased positive regulation of sequestering of triglyceride], in Embryo, Mammalian, Fibroblasts, Cell Line, Tumor (PMID 10704935)
- Rosiglitazone inhibits the reaction [Bleomycin results in increased positive regulation of T cell extravasation], in Skin, T-Lymphocytes (PMID 30033591)
- [Rosiglitazone co-treated with Dexamethasone co-treated with 1-Methyl-3-isobutylxanthine co-treated with INS protein] results in increased positive regulation of triglyceride biosynthetic process, in 3T3-L1 Cells (PMID 26164185)
- Rosiglitazone inhibits the reaction [[Dexamethasone co-treated with 1-Methyl-3-isobutylxanthine co-treated with INS protein] results in increased positive regulation of triglyceride biosynthetic process], in 3T3-L1 Cells (PMID 26164185)
- Rosiglitazone inhibits the reaction [[Acrolein affects reactive oxygen species metabolic process] which results in increased abundance of Reactive Oxygen Species], in Insulin-Secreting Cells, Cell Line (PMID 34813903)
- Rosiglitazone affects regulation of blood pressure, in Heart (PMID 24449420)
- Acetylcysteine inhibits the reaction [Rosiglitazone affects regulation of cardiac muscle contraction], in Heart (PMID 24449420)
- Rosiglitazone affects regulation of cardiac muscle contraction, in Heart (PMID 24449420)
- Rosiglitazone affects the reaction [NFE2L2 protein affects regulation of cell size], in Gonads, Adipose Tissue, White (PMID 33137425)
- Rosiglitazone affects the reaction [NFE2L2 protein affects regulation of cell size], in Groin, Adipose Tissue, White (PMID 33137425)
- Rosiglitazone results in increased regulation of cell size, in Adipocytes, White (PMID 20723549)
- Rosiglitazone affects regulation of fat cell differentiation, in 3T3-L1 Cells, Adipocytes, White, Adipocytes, Beige (PMID 31323747)
- Rosiglitazone inhibits the reaction [Alloxan affects regulation of insulin secretion], in Serum (PMID 25887267)
- Rosiglitazone results in increased regulation of organ growth, in Abdominal Fat (PMID 20723549)
- Rosiglitazone inhibits the reaction [Ozone results in decreased respiratory system process], in Lung (PMID 37202362)
- Rosiglitazone inhibits the reaction [Bleomycin results in increased skin morphogenesis], in Dermis (PMID 30033591)
- [Rosiglitazone co-treated with Sodium Glutamate] results in increased superoxide dismutase activity, in Myocardium (PMID 18048028)
- Rosiglitazone affects the reaction [Ivermectin affects triglyceride biosynthetic process], in 3T3-L1 Cells (PMID 31199990)
- Rosiglitazone affects triglyceride biosynthetic process, in 3T3-L1 Cells (PMID 31199990)
- Rosiglitazone inhibits the reaction [[Dietary Fats co-treated with Dietary Sugars] results in increased triglyceride biosynthetic process], in Liver (PMID 28611668)
- Rosiglitazone inhibits the reaction [LEPR protein affects triglyceride biosynthetic process], in Serum (PMID 28611668)
- Rosiglitazone inhibits the reaction [Sodium Glutamate results in increased triglyceride biosynthetic process], in Serum (PMID 22415589)
- Rosiglitazone inhibits the reaction [Sodium Glutamate results in increased triglyceride biosynthetic process], in Plasma (PMID 18048028)
- Rosiglitazone promotes the reaction [[Dexamethasone co-treated with INS1 protein co-treated with 1-Methyl-3-isobutylxanthine] results in increased triglyceride biosynthetic process], in 3T3-L1 Cells, Fibroblasts (PMID 29094436)
- Rosiglitazone inhibits the reaction [Alloxan affects triglyceride homeostasis], in Serum, Liver (PMID 25887267)
- Dactinomycin inhibits the reaction [Rosiglitazone inhibits the reaction [15-Hydroxy-11 alpha,9 alpha-(epoxymethano)prosta-5,13-dienoic Acid results in increased vasoconstriction]], in Mesenteric Arteries (PMID 21156825)
- Rosiglitazone inhibits the reaction [15-Hydroxy-11 alpha,9 alpha-(epoxymethano)prosta-5,13-dienoic Acid results in increased vasoconstriction], in Mesenteric Arteries (PMID 21156825)
- Rosiglitazone inhibits the reaction [EDN1 protein results in increased vasoconstriction], in Mesenteric Arteries (PMID 20516393)
- Rosiglitazone inhibits the reaction [EDN1 protein results in increased vasoconstriction], in Aorta (PMID 20516393)
- [Dexamethasone co-treated with 1-Methyl-3-isobutylxanthine co-treated with INS protein co-treated with Indomethacin co-treated with Rosiglitazone co-treated with Triiodothyronine] results in increased white fat cell differentiation, in Adipose Tissue, White, Cells, Cultured (PMID 27605626)
- [INS protein co-treated with Dexamethasone co-treated with 1-Methyl-3-isobutylxanthine co-treated with Rosiglitazone co-treated with Indomethacin] results in increased white fat cell differentiation, in 3T3-L1 Cells (PMID 33412187)
- (+)-JQ1 compound inhibits the reaction [Rosiglitazone promotes the reaction [[INS1 protein co-treated with Dexamethasone co-treated with 1-Methyl-3-isobutylxanthine] results in increased white fat cell differentiation]], in 3T3-L1 Cells (PMID 26972250)
- KCNMA1 gene mutant form promotes the reaction [[Dexamethasone co-treated with 1-Methyl-3-isobutylxanthine co-treated with INS protein co-treated with Indomethacin co-treated with Rosiglitazone co-treated with Triiodothyronine] results in increased white fat cell differentiation], in Adipose Tissue, White, Cells, Cultured (PMID 27605626)
- Rifampin inhibits the reaction [[INS protein co-treated with Dexamethasone co-treated with 1-Methyl-3-isobutylxanthine co-treated with Rosiglitazone co-treated with Indomethacin] results in increased white fat cell differentiation], in 3T3-L1 Cells (PMID 33412187)
- Rosiglitazone deficiency results in increased white fat cell differentiation, in 3T3-L1 Cells, Adipocytes, White, Adipocytes, Beige (PMID 31323747)
- Rosiglitazone promotes the reaction [[INS1 protein co-treated with Dexamethasone co-treated with 1-Methyl-3-isobutylxanthine] results in increased white fat cell differentiation], in 3T3-L1 Cells (PMID 26972250)
- NFE2L2 protein affects the reaction [Rosiglitazone results in increased white fat cell proliferation], in Groin (PMID 33137425)
- [NFE2L2 protein affects the susceptibility to Rosiglitazone] which affects white fat cell proliferation, in Gonads (PMID 33137425)
- Rosiglitazone results in increased white fat cell proliferation, in Groin (PMID 33137425)
